Organism: Rattus norvegicus
Source: PhosphoSitePlus kinase-substrate dataset
Notation: residue and position, then seven residues on each side, with modifiable residues in lower case

Substrates (19):
- Irs1 (insulin receptor substrate 1): S307 TEsITATsPASMVGG (in vivo)
- Dlg4 (discs large MAGUK scaffold protein 4): S295 PTsPRRYsPVAKDLL in PDZ_assoc (in vivo); S295 PTsPRRYsPVAKDLL in PDZ_assoc (in vitro, human kinase)
- Lmo7 (LIM domain 7): S1298 SVKTsPGsPsPRSHs (in vitro, human kinase); S1300 KTsPGsPsPRSHsPS (in vitro, human kinase); S1295 LAGSVKTsPGsPsPR (in vitro, human kinase); S1305 sPsPRSHsPSMSQSG (in vitro, human kinase); S727 SLREVSRsPDQFSDM (in vitro, human kinase)
- Net1 (neuroepithelial cell transforming 1): S106 TSLANLIsPVRNGAV (in vitro, mouse kinase)
- Syt4 (synaptotagmin 4): S135 ETEKEAVsPESLKSS (in vivo and in vitro, human kinase)
- App (amyloid beta precursor protein): T743 VEVDAAVtPEERHLS in APP_amyloid (in vivo and in vitro, human kinase)
- Irs2 (insulin receptor substrate 2): T348 RTDsLAAtPPAAKCT (in vivo)
- Map2 (microtubule-associated protein 2): T1622 YSSRtPGtPGtPSyP (in vivo); T1619 PPsYSSRtPGtPGtP (in vivo); T1625 RtPGtPGtPSyPRTP (in vivo); T1622 YSSRtPGtPGtPSyP (in vitro, human kinase); T1619 PPsYSSRtPGtPGtP (in vitro, human kinase); T1625 RtPGtPGtPSyPRTP (in vitro, human kinase)
- Sarm1 (sterile alpha and TIR motif containing 1): S548 AAREMLHsPLPCTGG (in vivo, mouse kinase)
- Abra (actin-binding Rho activating protein): T62 ATQDLPHtPKEPGPR (in vivo and in vitro, human kinase)
- Jun (Jun proto-oncogene, AP-1 transcription factor subunit): S73 VGLLKLAsPELERLI in Jun (in vitro)
- Stmn2 (stathmin 2): S62 ELILKPPsPISEAPR in Stathmin (in vivo, human kinase); S73 EAPRTLAsPKKkDLs in Stathmin (in vivo, human kinase)
- Ctnnd2 (catenin delta 2): S444 RTSTAPSsPGVDSVP (in vivo)
- Grm5 (glutamate metabotropic receptor 5): T1087 ATPGPPGtPICSSYL (in vivo and in vitro, human kinase)
- Hes1 (hes family bHLH transcription factor 1): S263 SVGPNAVsPSSGSSL (in vivo and in vitro, human kinase)
- Bnip3 (BCL2 interacting protein 3): T66 DsPPRSQtPQDTNRA in BNIP3 (in vivo and in vitro, human kinase); S60 SKSSHCDsPPRSQtP in BNIP3 (in vivo and in vitro, human kinase)
- Nr3c1 (nuclear receptor subfamily 3, group C, member 1): S246 LIDENLLsPLAGEDD in GCR (in vivo and in vitro); S246 LIDENLLsPLAGEDD in GCR (in vivo and in vitro, human kinase)
- Bcl2l11 (Bcl2-like 11): S55 GDRCPHGsPQGPLAP (in vitro, human kinase); S65 GPLAPPAsPGPFATR (in vivo and in vitro, human kinase)
- Stmn1 (stathmin 1): S38 SVPEFPLsPPKKkDL in Stathmin (in vitro); S25 QAFELILsPRSKESV in Stathmin (in vitro); S38 SVPEFPLsPPKKkDL in Stathmin (in vivo, human kinase)

Kinase: Mapk8 (mitogen-activated protein kinase 8)
